# Grem2
Organism: Mus musculus
Protein name: Gremlin-2

Receptors in cell-cell communication lists:
Bmp15 (Bone morphogenetic protein 15): listed by OmniPath ligrecextra; inhibition
Bmp2 (Bone morphogenetic protein 2): listed by OmniPath ligrecextra; inhibition; PMID 15039429
Bmp4 (Bone morphogenetic protein 4): listed by OmniPath ligrecextra; PMID 15039429
Bmp5 (Bone morphogenetic protein 5): listed by OmniPath ligrecextra; inhibition
Bmp6 (Bone morphogenetic protein 6): listed by OmniPath ligrecextra; inhibition
Bmp7 (Bone morphogenetic protein 7): listed by OmniPath ligrecextra; inhibition
Bmp8a (Bone morphogenetic protein 8A): listed by OmniPath ligrecextra; inhibition
Gdf5 (Growth/differentiation factor 5): listed by OmniPath ligrecextra; inhibition
Gdf6 (Growth/differentiation factor 6): listed by OmniPath ligrecextra; inhibition
Gdf7 (Growth/differentiation factor 7): listed by OmniPath ligrecextra; inhibition